Type: phenotype
Organism: Homo sapiens

Curated causal relations that act on it:
26S Proteasome (complex: PSMD11, PSMD12, PSMD14, PSMA7, PSMD3, PSMC3, PSMB1, PSMA1, PSMA2, PSMA3, PSMA4, PSMA5, PSMB4, PSMB6, PSMB5, PSMC2, PSMC4, PSMD8, PSMB3, PSMB2, PSMD7, PSMD4, SEM1, PSMA6, PSMC1, PSMC5, PSMC6, PSMD2, PSMD6, ADRM1, PSMB7, PSMD1, PSMD13) up-regulates [this phenotype] (indirect).
  Evidence (PMID 29636472; Homo sapiens): The proteasome is a sophisticated ATP-dependent molecular machine responsible for protein degradation in all known eukaryotic cells.

CASP3 (Caspase-3) up-regulates [this phenotype] (indirect).
  Evidence (PMID 25787076; Mus musculus): The UPS by itself degrades actomyosin and myofibrillar proteins slowly, but when caspase-3 is activated, it cleaves actomyosin and the myofibrillar proteins to provide substrates for degradation in the UPS . Caspase-3 also can cleave specific subunits of the 19 S proteasome particle, which stimulates the proteolytic activity of the 26S proteasome[...] These results indicate that caspase-3 participates in the muscle proteolysis that is present in tumor-bearing mice.

Caspase 3 complex (complex: CASP3) up-regulates [this phenotype] (indirect).
  Evidence (PMID 25787076; Mus musculus): The UPS by itself degrades actomyosin and myofibrillar proteins slowly, but when caspase-3 is activated, it cleaves actomyosin and the myofibrillar proteins to provide substrates for degradation in the UPS . Caspase-3 also can cleave specific subunits of the 19 S proteasome particle, which stimulates the proteolytic activity of the 26S proteasome[...] These results indicate that caspase-3 participates in the muscle proteolysis that is present in tumor-bearing mice.

FBXO32 (F-box only protein 32) up-regulates [this phenotype] (indirect).
  Evidence (PMID 20871233; Mus musculus): Atrogin-1, but not MuRF-1, was induced at both the gene and protein level as ApcMin/+ mice aged from 3 to 6 months of age, going from a pre-cachectic to a cachectic state. Atrogin-1 mRNA and protein levels were also elevated in ApcMin/+ mice when we over-expressed IL-6 in the circulation.
  Evidence (PMID 11717410; Mus musculus): Atrogin-1 is one of the few examples of an F-box protein or Ub-protein ligase (E3) expressed in a tissue-specific manner and appears to be a critical component in the enhanced proteolysis leading to muscle atrophy in diverse diseases

RAD23B (Lysine-specific demethylase RAD23B) up-regulates [this phenotype] (indirect).
  Evidence (PMID 16401726; Homo sapiens): The XPCB domain of Rad23 binds Png1, which in turn facilitates the substrate recognition of Rad23. Through interactions with Ub chains and the proteasome mediated by the UBA and UBL domains in Rad23, Rad23 facilitates substrate transfer to the proteasome.

UBXN1 (UBX domain-containing protein 1) up-regulates [this phenotype] (indirect).
  Evidence (PMID 15362974; Homo sapiens): Our working hypothesis is that SAKS1 acts as scaffolding protein to enhance the unfolding and proteolytic destruction of a subset of proteins. PNGase removes high-mannose-containing oligosaccharides from MGPs [30], and our results suggest this may be facilitated by the formation of a complex between PNGase, VCP, SAKS1 and ubiquitinated MGPs, as illustrated schematically in Figure 7(B). PNGase has been reported to bind to the S4 component of the proteasome [30], so that the deglycosylation of MGPs by PNGase, followed by VCP-catalysed unfolding, may facilitate their destruction by the proteasome.

Regulated entity: Protein_degradation
Identifier: SIGNOR-PH96